MNXR180909: UDP-galactose:O-glycan 1,2-alpha-D-galactosyltransferase (4hproara(aragal)galara)

Reaction: UDP + Hyp(4-b1)Ara[(2-b1)Ara(2-a1)Gal](3-a1)Gal(2-b1)Ara = UDP-alpha-D-galactose + Hyp(4-b1)Ara[(2-b1)Ara](3-a1)Gal(2-b1)Ara
Not balanced or not checked.

The same reaction in each source database:
- BiGG A2GALT6 (UDP-galactose:O-glycan 1,2-alpha-D-galactosyltransferase (4hproara(aragal)galara)): UDP C9H11N2O12P2 + Hyp(4-b1)Ara[(2-b1)Ara(2-a1)Gal](3-a1)Gal(2-b1)Ara = UDPgalactose + Hyp(4-b1)Ara[(2-b1)Ara](3-a1)Gal(2-b1)Ara
- ModelSEED rxn35326 (UDP-galactose:O-glycan 1,2-alpha-D-galactosyltransferase (4hproara(aragal)galara); R_A2GALT6): UDP-galactose + Hyp(4-b1)Ara[(2-b1)Ara](3-a1)Gal(2-b1)Ara = UDP + Hyp(4-b1)Ara[(2-b1)Ara(2-a1)Gal](3-a1)Gal(2-b1)Ara
